DDX20-GEMIN4-GEMIN5 complex, SMN-independent intermediate
Homo sapiens, CORUM

Synonyms: GEMIN3-GEMIN4-GEMIN5 complex, SMN-independent intermediate
Functions: snRNA binding; Gemin3-Gemin4-Gemin5 complex
Cell line: HeLa cells
Purification: coimmunoprecipitation; cosedimentation through density gradient; fluorescence technology
Reference: PMID 17640873

Subunits (3):
- DDX20 (DEAD-box helicase 20): Probable ATP-dependent RNA helicase DDX20
- GEMIN4 (gem nuclear organelle associated protein 4): Gem-associated protein 4
- GEMIN5 (gem nuclear organelle associated protein 5): Gem-associated protein 5
